CLDN15 (Homo sapiens): relations recorded in Comparative Toxicogenomics Database

CLDN15 is affected by 1-Hydroxypyrene [PMID 21854004]; Copper [PMID 20971185]; N(alpha)-methyl-L-tryptophan [PMID 31054353]; Resveratrol [PMID 23557933]; acrylamide [PMID 32763439]; aristolochic acid A [PMID 33212167]; atrazine [PMID 22378314]; benzo[a]pyrene [PMID 30157460]; bisphenol A [PMID 31601247]; cytarabine [PMID 21198554]; fulvestrant [PMID 31601247]; iron dichloride [PMID 35984750]; rigosertib [PMID 22351695]; tetracycline [PMID 28882639]; triclosan [PMID 30510588]; valproic acid [PMID 29154799].